Caption: Standard lignin biosynthetic pathway in angiosperms, adapted from Vanholme et al. (), also showing putative pathways for synthesis of monolignol p-coumarate conjugates 3. The predominant route toward the three main monolignols 1 is shown, with some of the more minor pathways in gray. The various routes through the pathway have been reviewed (, ). 4CL, 4-coumarate:CoA ligase; HCT, p-hydroxycinnamoyl-CoA:quinate shikimate p-hydroxycinnamoyl transferase; C3H, p-coumarate 3-hydroxylase; CCoAOMT, caffeoyl-CoA O-methyltransferase; CCR, cinnamoyl-CoA reductase; F5H, ferulate/coniferaldehyde 5-hydroxylase; COMT, caffeic acid/5-hydroxyconiferaldehyde O-methyltransferase; CAD, cinnamyl alcohol dehydrogenase; POD, a generic peroxidase (generating the radicals required for monomer polymerization to lignin). Compound numbers are from .
Paper: Identification of Grass-specific Enzyme That Acylates Monolignols with p-Coumarate. Saunia Withers, et al. J Biol Chem. 2012 Mar 9;287(11):8347-8355. PMC3318722, F2
Pathway figure: Standard lignin biosynthetic pathway in angiosperms, adapted from Vanholme et al
